Caption: Under basal condition (), glutamatergic synapses in the hippocampal CA1 region is coupled to proteins required to induce synaptic plasticity (SP), such as N-Methyl-D-aspartate receptors (NMDAR) and α-amino-3-hydroxy-5-methyl-4-isoxazolepropionic acid receptor (AMPAR), divalent metal transporter 1 (DMT1, Nramp1), neuronal NADPH oxidase and a large number of kinases that are activated by calcium (e.g.: ERK 1/2). At hippocampal dendrites, the endoplasmic reticulum, an intracellular calcium reservoir containing the ryanodine receptors (RyR), which are activated by calcium and reactive oxygen species (ROS). In the nucleus, regulatory sequences within the genes involved in SP (CpG islands), are frequently methylated by DNA methyltransferases (DNMTs). Methylation of cytosine at position 5, leads to the formation of 5-methyl-cytosine (5mC) which is recognized by methyl CpG binding protein 2 (MeCP2) preventing the binding of transcription factors activated by calcium, such as cAMP response element-binding (CREB). Neuronal activity () triggers critical events for expression of SP, such as insertion of AMPAR to the synapse; superoxide generation and subsequent dismutation to hydrogen peroxide; iron uptake that promotes oxidative reactions; NMDAR activation that allows the calcium influx from the synaptic cleft, which coupled with redox modifications of RyRs, amplifies the signal of calcium in a process known as calcium-induced calcium release. This process activates calcium signaling pathway such as ERK/MAPKs that phosphorylate the transcription factor CREB, regulating genes involved in SP. Iron may modulate the binding of these transcriptional regulators, forming adducts such as 8-hydroxyguanosine (8OHG) or 5 hydroxymethylcytosine (5HmC).
Paper: Iron-mediated redox modulation in neural plasticity. Pablo Muñoz. Commun Integr Biol. 2012 Mar 1;5(2):166-168. PMC3376054, F1
Pathway figure: Iron-mediated redox modulation in neural plasticity
